Candidate Homo sapiens genes, from OCR of the figure and alias matching: CYP17A1, HSD3B1, HSD17B2, AKR1C3, HSD17B4, AKR1C2, GTS, HSD17B6

Caption: Intracrine androgen biosynthesis. Top panel shows reactions that occur in the adrenal reticularis. Bottom panel shows the conversion of adrenal steroids into the potent androgens testosterone and 5α-DHT in human prostate. The classical or canonical pathway is shown in red; the 5α-adione pathway is shown in blue; the backdoor pathway from allopregnanlone is shown in purple; the alternative pathway from 5-androstenediol is also shown. All enzymes are listed in italics by their gene names as follows: AKR1C1, 3α(20α)-hydroxysteroid dehydrogenase; AKR1C2, type 3 3α-hydroysteroid dehydrogenase; AKR1C3, type 5 17β-hydroxysteroid dehydrogenase; CYP17A1, 17α-hydroxylase17/20 lyase; HSD3B1, type 1 3β-hydroxysteroid dehydrogenase; HSD17B2 and 17HSD17B4, type 2 and type 4 17β-hydroxysteroid dehydrogenase; HSD17B6, type 6 17β-hydroxysteroid dehydrogenase and retinol dehydrogenase; and SRD5A1/2, type 1 and type 2 steroid 5α-reductase
Paper: Intracrine androgen biosynthesis and drug resistance. Trevor M. Penning, et al. Cancer Drug Resist. 2020;3(4):912-929. PMC8992556, F1
Pathway figure: Intracrine androgen biosynthesis and drug resistance
